NorR - Pseudomonadaceae
Pseudomonadaceae, RegPrecise 3

Biological process: Nitrosative stress response
Effector: Nitric oxide
Regulator family: Fis
Regulator type: Transcription factor
Regulation mode: activator (repressor)
Genomes: Azotobacter vinelandii AvOP (2 genes); Pseudomonas putida KT2440 (3 genes); Pseudomonas aeruginosa PAO1 (4 genes); Pseudomonas fluorescens Pf-5 (4 genes); Pseudomonas entomophila L48 (3 genes); Pseudomonas mendocina ymp (4 genes)
Most common sites: TGCAGTCGTTTCGACTACG, CGTTGTCAATAAGACTGCT, CGTTATCCGAATGACTACA, TGTAGTCATTCGGATAACG, AGCAGTCTTATTGACAACG, CGTAGTCGAAACGACTGCA

Regulated gene orthologs, most conserved first:
- norR (anaerobic nitric oxide reductase transcription regulator, Fis family): 6 of 6 genomes (Avin_51080, PP0807, PA2665, PFL_5041, PSEEN0951, Pmen_3579)
- hmp (Flavohemoprotein (Hemoglobin-like protein) (Flavohemoglobin) (Nitric oxide dioxygenase) (EC 1.14.12.17)): 6 of 6 genomes (Avin_51090, PP0808, PA2664, PFL_5040, PSEEN0952, Pmen_3580)
- nnrS (NnrS protein involved in response to NO): 5 of 6 genomes (PP2840, PA2662, PFL_3309, PSEEN3000, Pmen_3582)
